# Tolevamer sodium (USAN)
KEGG drug D06179

Properties
  Formula: (C8H7O3S. Na)n

Efficacy
  Antidiarrheal

Interactions
  DDI search

Classification
  Anatomical Therapeutic Chemical (ATC) classification > V VARIOUS > V03 ALL OTHER THERAPEUTIC PRODUCTS > V03A ALL OTHER THERAPEUTIC PRODUCTS > V03AE Drugs for treatment of hyperkalemia and hyperphosphatemia > V03AE01 Polystyrene sulfonate

Comment
  Treatment of Clostridium difficile (C. difficile) associated diarrhea disease (toxin binder)
  ATC code: V03AE01
  Chemical structure group: DG01160
  Product (DG01160): D03263<JP/US> D03270<JP>

Cross-references
  CAS: 28038-50-8
  PubChem: 47207837
